Aph1a-Psen1-Ncstn complex
Mus musculus, CORUM

Presenilin, nicastrin and mAPH1a are essential components of the gamma-secretase complex that is required for the intramembrane proteolysis of membrane proteins including the amyloid-beta precursor protein (APP) and Notch.

Functions: proteasome-mediated ubiquitin-dependent protein catabolic process; ubiquitin-dependent protein catabolic process; Notch signaling pathway; plasma membrane
Cell line: brain
Purification: coimmunoprecipitation; pull down; mass spectrometry studies of complexes
Reference: PMID 15146195

Subunits (3):
- Aph1a (aph1 homolog A, gamma secretase subunit): Gamma-secretase subunit APH-1A
- Ncstn (nicastrin): Nicastrin
- Psen1 (presenilin 1): Presenilin-1
